64Cu-DOTA-cetuximab
Homo sapiens, Comparative Toxicogenomics Database, MeSH C532429

64Cu-DOTA-cetuximab binds to protein:
- EGFR (PMID 18454685)
